Compound: 2-Chloro-cis,cis-muconate
KEGG compound C03572

Properties:
- Formula: C6H5ClO4
- Exact mass: 175.9876
- Mol weight: 176.55

Reactions:
- 3-Chlorocatechol + Oxygen <=> 2-Chloro-cis,cis-muconate (R06839, EC 1.13.11.-)
- 2-Chloro-cis,cis-muconate <=> trans-4-Carboxymethylenebut-2-en-4-olide + Hydrochloric acid (R06840, EC 5.5.1.7)

Pathways:
- Chlorocyclohexane and chlorobenzene degradation (map00361)
- Microbial metabolism in diverse environments (map01120)

Cross-references:
- PubChem: 6364
- ChEBI: 27895
- NIKKAJI: J592.693I
